Reaction: O-Arachidonoyl ethanolamine [side 1] = O-Arachidonoyl ethanolamine [side 2]
Mass and charge balanced. Transport between compartments.
Compounds:
- O-Arachidonoyl ethanolamine (MNXM722507; chebi:183424), C22H37NO2, charge 0, SMILES CCCCC/C=C\C/C=C\C/C=C\C/C=C\CCCC(=O)OCCN

The same reaction in each source database:
- BiGG: O-Arachidonoyl Ethanolamine [model boundary] = O-Arachidonoyl Ethanolamine [extracellular]

Names: Exchange of O-Arachidonoyl Ethanolamine

Source identifiers: BiGG EX_aracheth_e
MetaNetX MNXR156681
